MNXR147250: L-glutamate:2-oxo acid aminotransferase

Reaction: 2-oxoglutarate (MNXM1368744) + alpha-Amino acid (MNXM735847) = 2-Oxo acid (MNXM730326) + L-glutamate (MNXM741173)
Not balanced or not checked.
Compounds:
- 2-oxoglutarate (MNXM1368744; chebi:16810), C5H4O5, charge -2, SMILES O=C([O-])CCC(=O)C(=O)[O-]
- alpha-Amino acid (MNXM735847; seedM:cpd03077), C2H4NO2*, charge 0, SMILES [*]C([NH3+])C(=O)[O-]
- 2-Oxo acid (MNXM730326; seedM:cpd11625), C2O3*, charge -1, SMILES [*]C(=O)C(=O)[O-]
- L-glutamate (MNXM741173; chebi:29985), C5H8NO4, charge -1, SMILES [NH3+][C@@H](CCC(=O)[O-])C(=O)[O-]

The same reaction in each source database:
- ModelSEED rxn05977 (L-glutamate:2-oxo acid aminotransferase; R01339): L-Glutamate + 2-Oxo acid = 2-Oxoglutarate + alpha-Amino acid
